MNXR115935: glycerol phosphate dehydrogenase (nicotinamide adenine dinucleotide (phosphate))

Reaction: NAD(P) + sn-glycerol 3-phosphate = NAD(P)H + dihydroxyacetone phosphate
Not balanced or not checked.
Compounds:
- NAD(P) (MNXM137; metacycM:NAD-P-OR-NOP), C21H25N7O14P2*, charge -1, SMILES [*]O[C@@H]1[C@H](O)[C@@H](COP(=O)([O-])OP(=O)([O-])OC[C@H]2O[C@@H]([N+]3=CC=CC(C(N)=O)=C3)[C@H](O)[C@@H]2O)O[C@H]1N1C=NC2=C(N)N=CN=C21
- sn-glycerol 3-phosphate (MNXM66; chebi:57597), C3H7O6P, charge -2, SMILES O=P([O-])([O-])OC[C@H](O)CO
- NAD(P)H (MNXM162231; metacycM:NADH-P-OR-NOP), C21H26N7O14P2*, charge -2, SMILES [*]O[C@@H]1[C@H](O)[C@@H](COP(=O)([O-])OP(=O)([O-])OC[C@H]2O[C@@H](N3C=CCC(C(N)=O)=C3)[C@H](O)[C@@H]2O)O[C@H]1N1C=NC2=C1N=CN=C2N
- dihydroxyacetone phosphate (MNXM77; chebi:57642), C3H5O6P, charge -2, SMILES O=C(CO)COP(=O)([O-])[O-]
EC numbers: 1.1.1.94 (glycerol-3-phosphate dehydrogenase [NAD(P)(+)])

The same reaction in each source database:
- MetaCyc GLYC3PDEHYDROGBIOSYN-RXN: sn-glycerol 3-phosphate + NAD(P)+ <= glycerone phosphate + NAD(P)H + H+
- ModelSEED rxn19848 (glycerol phosphate dehydrogenase (nicotinamide adenine dinucleotide (phosphate)); GLYC3PDEHYDROGBIOSYN-RXN.c; L-glycerol-3-phosphate:NAD(P) oxidoreductase; NAD(P)H-dependent dihydroxyacetone-phosphate reductase; glycerol 3-phosphate dehydrogenase (NADP); glycerol-3-phosphate dehydrogenase [NAD(P)+]; glycerol-3-phosphate dehydrogenase [NAD(P)]; sn-glycerol-3-phosphate:NAD(P)+ 2-oxidoreductase): Glycerol-3-phosphate + NAD-P-OR-NOP = H+ + Glycerone-phosphate + NADH-P-OR-NOP
- ModelSEED rxn27897 (NAD(P)H-dependent dihydroxyacetone-phosphate reductase; GLYC3PDEHYDROGBIOSYN-RXN.d; L-glycerol-3-phosphate:NAD(P) oxidoreductase; glycerol 3-phosphate dehydrogenase (NADP); glycerol phosphate dehydrogenase (nicotinamide adenine dinucleotide (phosphate)); glycerol-3-phosphate dehydrogenase [NAD(P)+]; glycerol-3-phosphate dehydrogenase [NAD(P)]; sn-glycerol-3-phosphate:NAD(P)+ 2-oxidoreductase): Glycerol-3-phosphate + NAD-P-OR-NOP = H+ + Glycerone-phosphate + NADH-P-OR-NOP
